EC 4.2.1.53, oleate hydratase (SABIO-RK enzyme)
Other names: (R)-10-hydroxystearate 10-hydro-lyase (oleate-forming); (R)-10-hydroxystearate 10-hydro-lyase
Class: Lyases > Carbon-oxygen lyases > Hydro-lyases

Reactions measured:
- (R)-10-Hydroxystearate <-> H2O + Oleate